Organism: Homo sapiens
Assembly: Heterodimer

Components:
ATF6B (Cyclic AMP-dependent transcription factor ATF-6 beta, UniProt Q99941), 2 copies

Evidence: physical interaction evidence used in manual assertion (ECO:0000353); intact:EBI-26586950
References: PMID 28186491, PMID 23661758, PMID 32046286

Complex: bZIP transcription factor complex, ATF6B-ATF6B
Complex Portal accession: CPX-6596
Also called: ATF6beta transcription factor complex

Transcription factor complex which binds to a specific DNA consensus sequence to regulate transcription. ATF6 is a master regulator of one of the three main branches of the endoplasmic reticulum (ER) unfolded protein response, regulating numerous genes that restore ER protein-folding capacity, after which it is rapidly degraded. ATF6B can bind to and transcriptionally induce many of the same genes as ATF6 (P18850-PRO_0000296200), but is a much weaker transcriptional activator and may primarily act as a modulator of ATF6.

Properties: In its transcriptionally inactive state, ATF6B is anchored in the ER partly by binding to the chaperone, glucose-regulated protein 78, HSPA5 (P11021), forming oligomers via intermolecular disulfide bonds between conserved cysteine residues in its luminal domain. When HSPA5 binds to unfolded proteins, the disulfide bonds in ATF6 are reduced, which decreases ATF6B oligomerization, leading to the translocation of monomeric ATF6B to the Golgi, where it is proteolytically cleaved by the MBTPS1 (Q14703) and MBTPS2 (O43462) proteases, resulting in a soluble N-terminal region which is capable of entering the nucleus. Dimerization is mediated by the basic leucine-zipper (bZIP) 60-80 amino acid domain, consisting of a highly conserved DNA binding basic region and a more diversified leucine zipper dimerization region. The latter domain adopts an alpha helical structure where leucine, or leucine-like, side chains line up on the same side of the helix and interact with the alpha helix of the leucine zipper of the other family member to enable dimer formation.

Gene Ontology: RNA polymerase II transcription regulatory region sequence-specific DNA binding (GO:0000977); RNA polymerase II transcription regulator complex (GO:0090575); nucleus (GO:0005634); DNA-binding transcription factor activity, RNA polymerase II-specific (GO:0000981); regulation of transcription by RNA polymerase II (GO:0006357); ATF6-mediated unfolded protein response (GO:0036500)